Type: protein
Organism: Homo sapiens

Curated causal relations that act on it:
1. IL13 (Interleukin-13) up-regulates [this protein] by binding.
  Evidence (PMID 12704343; Homo sapiens, T-lymphocyte, macrophage, monocyte, muscle, lung, smooth muscle): It is now known that this alternate receptor is a heterodimer, the type ii il-4 receptor or the il-13 receptor, which is comprised of IL-4R And IL-13R1.
2. IL4 (Interleukin-4) up-regulates [this protein] by binding.
  Evidence (PMID 12704343; Homo sapiens, T-lymphocyte, macrophage, monocyte, muscle, lung, smooth muscle): It is now known that this alternate receptor is a heterodimer, the type ii il-4 receptor or the il-13 receptor, which is comprised of IL-4R And IL-13R1.

Regulated entity: IL13RA1
Identifier: P78552
Protein name: Interleukin-13 receptor subunit alpha-1